Therapeutic Attributes of Endocannabinoid System against Neuro-Inflammatory Autoimmune Disorders
Therapeutic Attributes of Endocannabinoid System against Neuro-Inflammatory Autoimmune Disorders. Ishtiaq Ahmed, et al. Molecules. 2021 Jun;26(11):3389. PMC8199938, F5

Putative collaborations between sex hormone-dependent cancers and the ECS (endocannabinoid system). The production of ECs is carried out by the actions of specific enzymes (light yellow boxes and broad blue arrows). These actions are supported by the enzymatic hydrolysis of NArPE lipid precursors, particularly associated with the membrane. Both sex steroid hormones perform theoretical roles in the pathway. Both hormones, such as progesterone (represented as P4 at each corner in the circle filled with light blue color) and oestradiol (represented as E2 at each corner in the circle filled with light blue color). 2-arachidonoylglycerol (2-AG) and anandamide (N-arachidonoylethanolamide, AEA) are known as classical ECs. The non-classical ECs are recognized as PEA and OEA. Both forms of ECs (i.e., classical and non-classical) bind independently or in concert at receptors CB1, CB2, and GPR55. Receptors PPAR and TRPV1 (represented in gold cold fill boxes) involve in the anticancer mechanism. Green boxes show the important activities linked to the anticancer mechanism in the center of the figure. There are speculated observations; either all these activities are interconnected or perform functions independently. Although this mechanism significantly reduced the mass of cancer cells. The ECS and its adjusting boundaries with sex steroid hormones are represented in the anticancer mechanisms, though theoretical or unidentified associations are specified using a question mark(s). ↑ ↓ Arrows illustrated the increasing or decreasing activity of a particular anticancer mechanism. Reprinted from Ref. [] with permission under open access article distributed under the Creative Commons Attribution License. Abbreviation: NAPE-PLD (N-acyl phosphatidylethanolamine phospholipase D); OEA (oleoylethanolamide); PEA (palmitoylethanolamide); PPAR (peroxisome proliferator-activated receptor); TRPV1 (transient receptor potential vanilloid type-1); AEA (arachidonoylethanolamide); FAAH (fatty acid amide hydrolyse); MAGL (monoacylglycerol lipase); DAGL (diacylglycerol lipase).

Automatic matches of the figure's words to Homo sapiens gene names (unchecked): FAAH, GPR55, TRPV1
